Organism: Arabidopsis thaliana
Source: AraCyc PMN 17

Steps:
1. guanosine + ATP => H+ + GMP + ADP (EC 2.7.1.73)
   no enzyme is linked to this step in the database

Pathway name: guanine and guanosine salvage III

Identifier: PWY-6618
Pathway class: Guanine and Guanosine Salvage
Part of: purine nucleosides salvage II (plant)
References: PMID 11115893, 12010467, 10879466

Summary:
Supporting evidence for this pathway in Arabidopsis thaliana col: This pathway is on the list of Ubiquitous Plant Pathways (UPP) that was generated for the COMET project, which includes pathways that are thought to be present in all or most land plants. All UPP pathways are automatically imported into databases regardless of Pathologic predictions. Summary from MetaCyc: Guanosine nucleotides can be synthesized de novo. In that route GMP (GMP) is synthesized via IMP (IMP) and XMP (XMP), which is converted to GMP by the action of GMP synthetase, an enzyme that can use either glutamine or ammonia as substrate (see superpathway of guanosine nucleotides de novo biosynthesis II). Note that the free base guanine or the ribonucleoside guanosine are not produced via the de novo pathway. Many organisms can also recycle guanosine nucleotides by a combination of degradation and salvage pathways. The degradation pathway is responsible for the degradation of the nucleotides to the nucleoside guanosine and the base guanine, which can be further degraded via xanthine and urate, and eventually catabolized to basic building blocks (see superpathway of guanosine nucleotides degradation (plants)). However, both guanosine and guanine can be salvaged by certain enzymes, and be converted back to nucleotide form. The enzyme inosine-guanosine kinase (EC 2.7.1.73), which has been studied in Escherichia coli, can phosphorylate guanosine directly to the mono-nucleotide GMP. Even though genes encoding this enzyme have been identified only in bacteria and archaea [PMID 10879466], this activity has also been reported for artichoke, Helianthus tuberosus. Other routes from guanosine to GMP are described in guanine and guanosine salvage I and guanine and guanosine salvage II. Either of these routes enables the organism to salvage the degradation products of guanosine nucleotides, and recycle them back to nucleotide form.
